Compound: beta-D-Fructose
KEGG compound C02336
Also called: beta-Fruit sugar; beta-D-arabino-Hexulose; beta-Levulose; Fructose

Properties:
Formula: C6H12O6
Exact mass: 180.0634
Mol weight: 180.16

Reactions:
Sucrose + H2O <=> beta-D-Fructose + alpha-D-Glucose (R00802, EC 3.2.1.20, 3.2.1.26)
ATP + beta-D-Fructose <=> ADP + beta-D-Fructose 6-phosphate (R03920, EC 2.7.1.1, 2.7.1.4)
Sucrose + H2O <=> beta-D-Fructose + alpha-D-Glucose (R06088, EC 3.2.1.20, 3.2.1.26)
Sucrose 6'-phosphate + H2O <=> beta-D-Fructose + alpha-D-Glucose 6-phosphate (R06102, EC 3.2.1.26)

Cross-references:
CAS: 53188-23-1
PubChem: 5386
PDB-CCD: FRU[PDBj]
NIKKAJI: J4.580B
